Organism: Homo sapiens
EC: 2.7.11.20
General function: Involved in elongation factor-2 kinase activity
Specific function: Phosphorylates eukaryotic elongation factor-2. Binds calmodulin
Domains: Alpha_kinase (PF02816), Sel1 (PF08238)

Associated metabolites:
Calcium

Gene Ontology:
Function: cation binding; elongation factor-2 kinase activity; calmodulin-dependent protein kinase activity; protein serine/threonine kinase activity; protein kinase activity; calmodulin binding; calcium ion binding; protein binding; atp binding; adenyl nucleotide binding; ion binding; metal ion binding; binding; catalytic activity; transferase activity; transferase activity, transferring phosphorus-containing groups; kinase activity; nucleoside binding; purine nucleoside binding; adenyl ribonucleotide binding
Process: phosphorus metabolic process; phosphate metabolic process; phosphorylation; cellular metabolic process; metabolic process; protein amino acid phosphorylation

References:
PMID 15489334, PMID 18669648, PMID 19690332, PMID 17081983, PMID 19413330, PMID 16964243, PMID 17287340, PMID 15616553, PMID 15144186, PMID 17344846, PMID 9144159

Protein: Eukaryotic elongation factor 2 kinase (gene EEF2K, UniProt O00418, HMDBP07663, locus 16p12.2); also called Calcium/calmodulin-dependent eukaryotic elongation factor 2 kinase, eEF-2 kinase, eEF-2K